SPTLC2 (Homo sapiens): relations recorded in Comparative Toxicogenomics Database
This database curates links between chemicals and genes. Its gene-to-gene pairs are inferred by rule, often only because both genes are linked to the same chemical, so the cited papers may not show a direct effect.

SPTLC2 has its expression controlled by NOG [PMID 27188386].
SPTLC2 has its state changed by AQP7 [PMID 11972053, 32406909]; AQP9 [PMID 11972053, 19341753, 32406909]; AS3MT [PMID 28537708, 32406909]; CTSL [PMID 23968587, 32406909]; GSTO1 [PMID 16930657, 32406909]; PNP [PMID 12928150, 19248796, 32406909]; SLCO1B1 [PMID 16479312, 32406909].
SPTLC2 is affected by (-)-epigallocatechin 3-gallate [PMID 22079256]; 2,2',4,4',5,5'-hexachlorobiphenyl [PMID 34627992]; 2,3,7,8-tetrachlorodibenzodioxine [PMID 23152189, 28238261, 34097992]; 2-palmitoylglycerol [PMID 37199045]; 3,3',5-triiodo-L-thyronine [PMID 23397585]; 3-methylcholanthrene [PMID 20348232]; 8'-apo-beta,psi-caroten-8'-al [PMID 17034753]; Arsenic Trioxide [PMID 20458559]; Delta(9)-tetrahydrocannabinol [PMID 18163980]; Lactic Acid [PMID 30851411]; N(alpha)-methyl-L-tryptophan [PMID 31054353]; Resveratrol [PMID 23557933]; Zinc deficiency [PMID 18593933]; all-trans-retinoic acid [PMID 33167477]; aristolochic acid A [PMID 33212167]; arsenite(3-) [PMID 32406909]; benzo[a]pyrene diol epoxide I [PMID 19150397, 20382639]; benzo[e]pyrene [PMID 30157460]; beta-carotene [PMID 17034753]; butanal [PMID 26079696]; calcitriol [PMID 16002434]; cobalt dichloride [PMID 19376846]; cyclosporin A [PMID 20106945, 25562108]; deoxynivalenol [PMID 31863870]; dorsomorphin [PMID 27188386].
SPTLC2 is affected by entinostat [PMID 26272509, 27188386]; ivermectin [PMID 32959892]; methapyrilene [PMID 30157460]; nickel atom [PMID 24768652, 25583101]; ozone [PMID 35430440]; paracetamol [PMID 21420995]; pentanal [PMID 26079696]; perfluorooctanoic acid [PMID 26879310]; piroxicam [PMID 21858171]; potassium chromate [PMID 22079256]; tert-butyl hydroperoxide [PMID 15336504]; testosterone [PMID 33359661]; urethane [PMID 28818685]; valproic acid [PMID 15901671, 21427059, 23179753, 24935251, 26272509].
SPTLC2 is in a complex with AHR; ARNT; G3BP1.